L-lysyl-[citrate synthase] + S-adenosyl-L-methionine = N(6)-methyl-L-lysyl-[citrate synthase] + S-adenosyl-L-homocysteine + H(+)
Rhea reaction RHEA:55544

Left side:
- L-lysyl-[citrate synthase]: GENERIC:14212; reactive part L-lysine residue (CHEBI:29969)
- S-adenosyl-L-methionine [S-adenosyl-L-methionine zwitterion]: CHEBI:59789; formula C15H23N6O5S, charge 1; SMILES C[S+](CC[C@H]([NH3+])C(=O)[O-])C[C@H]1O[C@@H](n2cnc3c(N)ncnc32)[C@H](O)[C@@H]1O
Right side:
- N(6)-methyl-L-lysyl-[citrate synthase]: GENERIC:14213; reactive part N(6)-methyl-L-lysine residue (CHEBI:61929)
- S-adenosyl-L-homocysteine [S-adenosyl-L-homocysteine zwitterion]: CHEBI:57856; formula C14H20N6O5S, charge 0; SMILES Nc1ncnc2c1ncn2[C@@H]1O[C@H](CSCC[C@H]([NH3+])C(=O)[O-])[C@@H](O)[C@H]1O
- H(+) [hydron]: CHEBI:15378; formula H, charge 1; SMILES [H+]
Reaction SMILES (left to right): *N[C@@H](CCCC[NH3+])C(*)=O.C[S+](CC[C@H]([NH3+])C(=O)[O-])C[C@H]1O[C@@H](N2C=NC3=C2N=CN=C3N)[C@H](O)[C@@H]1O>>*N[C@@H](CCCC[NH2+]C)C(*)=O.NC1=NC=NC2=C1N=CN2[C@@H]1O[C@H](CSCC[C@H]([NH3+])C(=O)[O-])[C@@H](O)[C@H]1O.[H+]
Status: approved, chemically balanced.
Gene Ontology function: GO:0016279 protein-lysine N-methyltransferase activity
Specific form of: L-lysyl-[protein] + S-adenosyl-L-methionine = N(6)-methyl-L-lysyl-[protein] + S-adenosyl-L-homocysteine + H(+) (RHEA:51736)

Enzymes curated in Swiss-Prot (3 proteins, 3 organisms):
- Homo sapiens (Human): CSKMT, Citrate synthase-lysine N-methyltransferase CSKMT, mitochondrial (A8MUP2; experimental; PMID:28887308)
- Danio rerio (Zebrafish) (Brachydanio rerio): cskmt, Citrate synthase-lysine N-methyltransferase CSKMT, mitochondrial (Q501S4; by similarity)
- Pongo abelii (Sumatran orangutan) (Pongo pygmaeus abelii): CSKMT, Citrate synthase-lysine N-methyltransferase CSKMT, mitochondrial (Q5RCI5; by similarity)

Literature: PMID:28391595, PMID:28887308
